CRH signaling pathway - This map represents the NetPath reactions of CRH signaling pathway
An integrated map of corticotropin-releasing hormone signaling pathway. Tejaswini Subbannayya, et al. J Cell Commun Signal. 2013 Dec;7(4):295-300. PMC3889255, F1

Schematic representation of CRH signaling pathway - This map represents the NetPath reactions of CRH signaling pathway. The different types of reactions are distinguished by colors as described in the legend

Text mining of the figure suggests these Homo sapiens genes: CRH, CRHR2, ECE1, GNB1, GNA11, GNAZ, ARRB2, GNAI2, GNAO1, PLCG1, NFKBIA, PLCG2, NOS3, ARRB1, RELA, BRAF, MAP2K1, PRKCA, PRKCE, MAPK3, RHOA, PARP1, NFKB1, TFAP2A, TCF4, JUN, FOS, TEX19, NR4A1, STAR, BCL2, POMC
